MNXR124065: transport of gentisate

Reaction: PMF [side 1] + 2,5-dihydroxybenzoate [side 1] = PMF [side 2] + 2,5-dihydroxybenzoate [side 2]
Mass and charge balanced. Transport between compartments.

The same reaction in each source database:
- MetaCyc TRANS-RXN18HP-97 (transport of gentisate): gentisate [outside] + H+ [outside] => gentisate [inside] + H+ [inside]
- ModelSEED rxn45983 (transport of gentisate): H+ [outside] + Gentisate [outside] = H+ [inside] + Gentisate [inside]
